Ortholog: multiple epidermal growth factor-like domains protein 9
KEGG ortholog K24334
Symbol: MEGF9

## Genes in model organisms
  Homo sapiens (human): MEGF9
  Rattus norvegicus (rat): Megf9
